MNXR112880: R09457

Reaction: hexadecanedioate (MNXM11807) = 16-oxohexadecanoate (MNXM6648)
Not balanced or not checked.
Compounds:
- hexadecanedioate (MNXM11807; chebi:76276), C16H28O4, charge -2, SMILES O=C([O-])CCCCCCCCCCCCCCC(=O)[O-]
- 16-oxohexadecanoate (MNXM6648; chebi:144068), C16H29O3, charge -1, SMILES O=CCCCCCCCCCCCCCCC(=O)[O-]
EC numbers: 1.2.-.-

The same reaction in each source database:
- KEGG R09457: 16-Oxopalmitate <=> Hexadecanedioate
- ModelSEED rxn16295 (R09457): 16-Oxo-palmitate = Hexadecanedioate
